cis-hexadec-7-enoyl-coa (cpd16627) in ModelSEED biochemistry

Formed in:
- ATP + CoA + cis-hexadec-7-enoate <=> PPi + AMP + cis-hexadec-7-enoyl-coa (rxn12276)
- CoA + cis-3-oxooctadec-9-enoyl-coa <=> Acetyl-CoA + cis-hexadec-7-enoyl-coa (rxn12280)
Consumed in:
- FAD + cis-hexadec-7-enoyl-coa <=> FADH2 + trans,cis-hexadec-2,7-enoyl-coa (rxn12275)
- H2O + cis-hexadec-7-enoyl-coa <=> CoA + cis-hexadec-7-enoate (rxn12321)
- 0.717 Palmitoyl-CoA + 0.06 strcoa + 0.022 Myristoyl-CoA + 0.052 cis-hexadec-7-enoyl-coa + 0.149 cis-octadec-9-enoyl-coa <=> generic acyl-coa for triacylglycerols (rxn12343)
- 0.24 Palmitoyl-CoA + 0.315 cis-hexadec-7-enoyl-coa + 0.445 cis-octadec-9-enoyl-coa <=> generic acyl-coa for wax esters (rxn12349)
- NADPH + cis-hexadec-7-enoyl-coa <=> NADP + CoA + cis-hexadec-7-enal (rxn12354)